Regulated entity: TRIM65
Type: protein
Organism: Homo sapiens
Identifier: Q6PJ69
Protein name: E3 ubiquitin-protein ligase TRIM65

Curated causal relations that act on it:
1. UBE2D1 (Ubiquitin-conjugating enzyme E2 D1) up-regulates the activity of TRIM65 by ubiquitination.
  Evidence (PMID 24778252; Homo sapiens, HeLa cell): Ubiquitination assays demonstrate that TRIM65 is an ubiquitin E3 ligase for TNRC6 proteins. The combination of overexpression and knockdown studies establishes that TRIM65 relieves miRNA-driven suppression of mRNA expression through ubiquitination and subsequent degradation of TNRC6. TRIM65 regulates ubiquitination and stability of TNRC6. (A) In vitro ubiquitination of TNRC6A by TRIM65 plus E1, E2 (UBCH5A, also known as UBE2D1), ATP, and HA-Ub. GST-tagged TRIM65 and mutant TRIM65 were purified from bacteria. TRIM65 regulates ubiquitination and stability of TNRC6. (A) In vitro ubiquitination of TNRC6A by TRIM65 plus E1, E2 (UBCH5A, also known as UBE2D1), ATP, and HA-Ub. GST-tagged TRIM65 and mutant TRIM65 were purified from bacteria.
2. Ub:E2 (complex: E2 conjugating enzyme, Ubiquitin) up-regulates the activity of TRIM65 by ubiquitination.
  Evidence (PMID 34199813; Homo sapiens): The ubiquitination process is mediated sequentially by three classes of enzymes consisting of a Ub-activating enzyme E1, a Ub-conjugating enzyme E2, and a Ub ligase E3. Ub is first activated by E1 in an adenosine 5′-triphosphate (ATP)-dependent manner t